Molybdopterin biosynthesis in Pseudomonas aeruginosa (strain ATCC 15692 / DSM 22644 / CIP 104116 / JCM 14847 / LMG 12228 / 1C / PRS 101 / PAO1)

Class: Cofactor biosynthesis

Member: GTP 3',8-cyclase 1, gene moaA1 (PA3870), UniProt Q9HXD6, EC 4.1.99.22
  GTP + AH2 + S-adenosyl-L-methionine = (8S)-3',8-cyclo-7,8-dihydroguanosine 5'-triphosphate + 5'-deoxyadenosine + L-methionine + A + H(+) [RHEA:49576]
  Cofactors: [4Fe-4S] cluster
  Function: Catalyzes the cyclization of GTP to (8S)-3',8-cyclo-7,8-dihydroguanosine 5'-triphosphate.
  Evidence for the pathway: by sequence model
Member: GTP 3',8-cyclase 2, gene moaA2 (PA1505), UniProt Q9I3K7, EC 4.1.99.22
  GTP + AH2 + S-adenosyl-L-methionine = (8S)-3',8-cyclo-7,8-dihydroguanosine 5'-triphosphate + 5'-deoxyadenosine + L-methionine + A + H(+) [RHEA:49576]
  Cofactors: [4Fe-4S] cluster
  Evidence for the pathway: by sequence model
Member: Cyclic pyranopterin monophosphate synthase, gene moaC (PA3918), UniProt Q9HX95, EC 4.6.1.17
  (8S)-3',8-cyclo-7,8-dihydroguanosine 5'-triphosphate = cyclic pyranopterin phosphate + diphosphate [RHEA:49580]
  Function: Catalyzes the conversion of (8S)-3',8-cyclo-7,8-dihydroguanosine 5'-triphosphate to cyclic pyranopterin monophosphate (cPMP).
  Evidence for the pathway: by sequence model
Member: Molybdopterin synthase catalytic subunit, gene moaE (PA3916), UniProt Q9HX97, EC 2.8.1.12
  2 [molybdopterin-synthase sulfur-carrier protein]-C-terminal-Gly-aminoethanethioate + cyclic pyranopterin phosphate + H2O = molybdopterin + 2 [molybdopterin-synthase sulfur-carrier protein]-C-terminal Gly-Gly + 2 H(+) [RHEA:26333]
  Function: Converts molybdopterin precursor Z into molybdopterin. This requires the incorporation of two sulfur atoms into precursor Z to generate a dithiolene group. The sulfur is provided by MoaD (By similarity).
